Pathway: riboflavin biosynthesis
Organism: Corynebacterium diphtheriae (strain ATCC 700971 / NCTC 13129 / Biotype gravis)

Class: Cofactor biosynthesis

Sub-pathway: riboflavin from 2-hydroxy-3-oxobutyl phosphate and 5-amino-6-(D-ribitylamino)uracil
Step 1 of 2: 6,7-dimethyl-8-ribityllumazine synthase, gene ribH (DIP1316), UniProt P61721, EC 2.5.1.78
  (2S)-2-hydroxy-3-oxobutyl phosphate + 5-amino-6-(D-ribitylamino)uracil = 6,7-dimethyl-8-(1-D-ribityl)lumazine + phosphate + 2 H2O + H(+) [RHEA:26152]
  Function: Catalyzes the formation of 6,7-dimethyl-8-ribityllumazine by condensation of 5-amino-6-(D-ribitylamino)uracil with 3,4-dihydroxy-2-butanone 4-phosphate. This is the penultimate step in the biosynthesis of riboflavin.
  Evidence for the pathway: by sequence model
